STX5
Type: protein
Organism: Homo sapiens
Identifier: Q13190
Protein name: Syntaxin-5

Curated causal relations that act on it:
- Caspase 3 complex (complex: CASP3) down-regulates the activity of STX5 by cleavage.
  Evidence (PMID 14970262; Homo sapiens): Giantin and syntaxin 5 are cleaved by caspase-3. Given that both giantin and syntaxin 5 are cleaved at an early stage during apoptosis, we anticipated that, at the very least, the delivery of ER-derived transport intermediates to the Golgi would be impaired in apoptotic cells.